EC 3.2.1.54: cyclomaltodextrinase

Class: Hydrolases (EC 3.-.-.-) > Glycosylases (EC 3.2.-.-) > Glycosidases, i.e. enzymes hydrolyzing O- and S-glycosyl compounds (EC 3.2.1.-)
Reaction catalysed:
- cyclomaltodextrin + H2O = linear maltodextrin
Rhea reactions: cyclomaltodextrin + H2O = linear maltodextrin (RHEA:23980)
Comments:
- Also hydrolyzes linear maltodextrin.
- Formerly EC 3.2.1.12 and EC 3.2.1.13.
Cofactors recorded on its proteins: Ca(2+) (3)

Swiss-Prot proteins (6 in 6 organisms):
- Bacillus sp: CDI5 (Q59226)
- Geobacillus thermopakistaniensis: T260_08735 (A0A7U9P668)
- Lysinibacillus sphaericus (Bacillus sphaericus): Q08341
- Thermoanaerobacter pseudethanolicus (strain ATCC 33223 / 39E) (Clostridium thermohydrosulfuricum): Teth39_0676 (P29964)
- Thermotoga maritima (strain ATCC 43589 / DSM 3109 / JCM 10099 / NBRC 100826 / MSB8): aglB (Q9X2F4)
- Thermotoga neapolitana: aglB (O86959)
